Serotonin (5-HT) signaling pathways in triple-negative breast cancer (TNBC)
The neuroimmune axis in breast cancer: from mechanistic insights to clinical applications. Yimao Wu, et al. BMC Med. 2026;24(NA). PMC13276998, F3

Schematic of serotonin (5-HT) signaling pathways in triple-negative breast cancer (TNBC). This figure depicts the autocrine/paracrine effects of 5-HT in TNBC. 5-HT is synthesized by TNBC cells (via upregulated TPH1) and released by platelets, then taken up by TNBC cells via the serotonin transporter (SERT) to form an autocrine loop. 5-HT binds to 5-HT₇ receptors on TNBC cells, activating two major pathways: the JAK1/STAT3/ERK1/2 pathway promotes glycolysis, while the adenylate cyclase/PKA pathway enhances mitochondrial biogenesis, both supporting tumor proliferation and energy metabolism. 5-HT₇ signaling also upregulates cathepsin S (CTSS) via HSP90/PI3K/Akt/NF-κB, facilitating extracellular matrix (ECM) remodeling and breast cancer stem cell (BCSC) self-renewal. In the immune microenvironment, 5-HT modulates T cell cytokine secretion and macrophage phagocytosis via specific receptors. Selective serotonin reuptake inhibitors (SSRIs) block SERT, altering extracellular 5-HT levels to affect tumor progression

Automatic matches of the figure's words to Homo sapiens gene names (unchecked): TPH1, JAK1, STAT3, CTSS
